EFCAB3 (Homo sapiens): relations recorded in Comparative Toxicogenomics Database
This database curates links between chemicals and genes. Its gene-to-gene pairs are inferred by rule, often only because both genes are linked to the same chemical, so the cited papers may not show a direct effect.

EFCAB3 has its expression controlled by PIK3CA [PMID 20453058].
EFCAB3 is affected by 17beta-estradiol [PMID 31614463]; 3,3',5-triiodo-L-thyronine [PMID 23397585]; CGP 52608 [PMID 28238834]; S-(1,2-dichlorovinyl)-L-cysteine [PMID 35811015]; aflatoxin B1 [PMID 27153756, 30157460]; benzo[a]pyrene [PMID 27901495]; ethyl methanesulfonate [PMID 23649840]; graphene oxide [PMID 29348435]; lipopolysaccharide [PMID 35811015]; methyl methanesulfonate [PMID 23649840]; nickel atom [PMID 25583101]; trichostatin A [PMID 28542535].
EFCAB3 is in a complex with RORA.